Regulog: ydaO-yuaA - Corynebacteriaceae
Species: Corynebacteriaceae
Database: RegPrecise 3
Biological process: Cell wall metabolism
Regulator family: RF00379
Regulator type: RNA regulatory element
Genomes: Corynebacterium efficiens YS-314 (2 genes); Corynebacterium glutamicum ATCC 13032 (2 genes); Corynebacterium amycolatum SK46 (1 genes)

Regulated gene orthologs, most conserved first:
- COG0791 (Cell wall-associated hydrolase, COG0791): 3 of 3 genomes (CE2081, cg2402, CORAM0001_1133)
- rpfA (Resuscitation-promoting factor RpfA): 2 of 3 genomes (CE0894, cg0936)
